Caur_3448 regulon
Herpetosiphon aurantiacus ATCC 23779, RegPrecise 3

Biological process: Sugar utilization
Regulator family: LacI
Regulator locus tag: Haur_0778
Regulog: Caur_3448 - Chloroflexia
Regulator type: Transcription factor
Regulation mode: repressor
Size: 2 genes in 1 operons
Method: comparative genomics reconstruction; positions are relative to the first gene's start codon

Regulated operons:
Operon Caur_3448-ggtA
  Site: CTATTTAAACGTTTAAATAG at -32 (score 5.7)
  Caur_3448 (Haur_0778): Hypothetical sugar utilization transcriptional regulator , LacI family
  ggtA (Haur_0777): Multiple sugar ABC transporter, ATP-binding protein, orthologs of ggtA-Synechocystis
